Reaction catalysed:
- NAD(+) + ATP = ADP + NADP(+) + H(+)
Rhea reactions: NAD(+) + ATP = ADP + NADP(+) + H(+) (RHEA:18629)
Cofactors recorded on its proteins: a divalent metal cation (526), Ca(2+) (2), Mg(2+) (2), Mn(2+) (1)

Swiss-Prot proteins (540 in 507 organisms):
- Acetivibrio thermocellus (strain ATCC 27405 / DSM 1237 / JCM 9322 / NBRC 103400 / NCIMB 10682 / NRRL B-4536 / VPI 7372) (Clostridium thermocellum): nadK (A3DDM2)
- Acidithiobacillus ferrooxidans (strain ATCC 23270 / DSM 14882 / CIP 104768 / NCIMB 8455) (Ferrobacillus ferrooxidans (strain ATCC 23270)): nadK (B7J4J4)
- Acidobacterium capsulatum (strain ATCC 51196 / DSM 11244 / BCRC 80197 / JCM 7670 / NBRC 15755 / NCIMB 13165 / 161): nadK (C1F1S2)
- Acidovorax ebreus (strain TPSY) (Diaphorobacter sp. (strain TPSY)): nadK (B9ME57)
- Acidovorax sp. (strain JS42): nadK (A1W4H1)
- Acinetobacter baylyi (strain ATCC 33305 / BD413 / ADP1): nadK (Q6FA87)
- Aeromonas salmonicida (strain A449): nadK (A4SQ27)
- Aeropyrum pernix (strain ATCC 700893 / DSM 11879 / JCM 9820 / NBRC 100138 / K1): nadK (Q9YD08)
- Agathobacter rectalis (strain ATCC 33656 / DSM 3377 / JCM 17463 / KCTC 5835 / VPI 0990) (Eubacterium rectale): nadK (C4ZCY4)
- Albidiferax ferrireducens (strain ATCC BAA-621 / DSM 15236 / T118) (Rhodoferax ferrireducens): nadK (Q21XX2)
- Alcanivorax borkumensis (strain ATCC 700651 / DSM 11573 / NCIMB 13689 / SK2): nadK (Q0VQV5)
- Aliivibrio fischeri (strain ATCC 700601 / ES114) (Vibrio fischeri): nadK (Q5E3A4)
- Aquifex aeolicus (strain VF5): nadK (O67055)
- Arabidopsis thaliana (Mouse-ear cress): NADK1 (Q56YN3), NADK2 (Q9C5W3), NADKC (Q0WUY1)
- Archaeoglobus fulgidus (strain ATCC 49558 / DSM 4304 / JCM 9628 / NBRC 100126 / VC-16): nadK (O30297)
- Aromatoleum aromaticum (strain DSM 19018 / LMG 30748 / EbN1) (Azoarcus sp. (strain EbN1)): nadK (Q5P1G9)
- Azoarcus olearius: nadK (A1K8P2)
- Azotobacter vinelandii (strain DJ / ATCC BAA-1303): nadK (C1DPY6)
- Bacillus anthracis: nadK1 (Q81TQ3), nadK2 (Q81KU5)
- Bacillus cereus (strain ATCC 10987 / NRS 248): nadK1 (Q73BU7), nadK2 (Q72Z91)
- Bacillus cereus (strain ATCC 14579 / DSM 31 / CCUG 7414 / JCM 2152 / NBRC 15305 / NCIMB 9373 / NCTC 2599 / NRRL B-3711): nadK1 (Q81GJ9), nadK2 (Q817B5)
- Bacillus cereus (strain ZK / E33L): nadK1 (Q63EG5), nadK2 (Q633F3)
- Bacillus licheniformis (strain ATCC 14580 / DSM 13 / JCM 2505 / CCUG 7422 / NBRC 12200 / NCIMB 9375 / NCTC 10341 / NRRL NRS-1264 / Gibson 46): nadK1 (Q65LA2), nadK2 (Q65G58)
- Bacillus subtilis (strain 168): ppnKA (O31612), nadK2 (O34934)
- Bacillus thuringiensis subsp. konkukian (strain 97-27): nadK1 (Q6HLY2), nadK2 (Q6HCN5)
- Bacteroides fragilis (strain ATCC 25285 / DSM 2151 / CCUG 4856 / JCM 11019 / LMG 10263 / NCTC 9343 / Onslow / VPI 2553 / EN-2): nadK (Q5L911)
- Bacteroides fragilis (strain YCH46): nadK (Q64P72)
- Bacteroides thetaiotaomicron (strain ATCC 29148 / DSM 2079 / JCM 5827 / CCUG 10774 / NCTC 10582 / VPI-5482 / E50): nadK (Q8A0V4)
- Bdellovibrio bacteriovorus (strain ATCC 15356 / DSM 50701 / NCIMB 9529 / HD100): nadK (Q6MII5)
- Bifidobacterium longum (strain DJO10A): nadK (B3DSX1)
- Bifidobacterium longum (strain NCC 2705): nadK (Q8G5G8)
- Bifidobacterium longum subsp. infantis (strain ATCC 15697 / DSM 20088 / JCM 1222 / NCTC 11817 / S12): nadK (B7GTM7)
- Blochmanniella floridana: nadK (Q7VRQ5)
- Blochmanniella pennsylvanica (strain BPEN): nadK (Q492C6)
- Bordetella avium (strain 197N): nadK (Q2KW92)
- Bordetella bronchiseptica (strain ATCC BAA-588 / NCTC 13252 / RB50) (Alcaligenes bronchisepticus): nadK (Q7WGH8)
- Bordetella parapertussis (strain 12822 / ATCC BAA-587 / NCTC 13253): nadK (Q7W513)
- Bordetella pertussis (strain Tohama I / ATCC BAA-589 / NCTC 13251): nadK (Q7VVX6)
- Borrelia garinii subsp. bavariensis (strain ATCC BAA-2496 / DSM 23469 / PBi) (Borreliella bavariensis): nadK (Q661V4)
- Borreliella burgdorferi (strain ATCC 35210 / DSM 4680 / CIP 102532 / B31) (Borrelia burgdorferi): nadK (O51291)
- Brucella melitensis biotype 1 (strain ATCC 23456 / CCUG 17765 / NCTC 10094 / 16M): nadK (Q8YGW9)
- Brucella suis biovar 1 (strain 1330): nadK (Q8G0Z4)
- Buchnera aphidicola subsp. Acyrthosiphon pisum (strain 5A): nadK (B8D8Y4)
- Buchnera aphidicola subsp. Acyrthosiphon pisum (strain APS) (Acyrthosiphon pisum symbiotic bacterium): nadK (P57282)
- Buchnera aphidicola subsp. Acyrthosiphon pisum (strain Tuc7): nadK (B8D789)
- Buchnera aphidicola subsp. Baizongia pistaciae (strain Bp): nadK (Q89AR9)
- Buchnera aphidicola subsp. Schizaphis graminum (strain Sg): nadK (Q8K9V8)
- Burkholderia ambifaria (strain ATCC BAA-244 / DSM 16087 / CCUG 44356 / LMG 19182 / AMMD) (Burkholderia cepacia (strain AMMD)): nadK (Q0BI26)
- Burkholderia ambifaria (strain MC40-6): nadK (B1YTJ3)
- Burkholderia cenocepacia (strain ATCC BAA-245 / DSM 16553 / LMG 16656 / NCTC 13227 / J2315 / CF5610) (Burkholderia cepacia (strain J2315)): nadK (B4EDZ8)
- Burkholderia cenocepacia (strain HI2424): nadK (A0K4S0)
- Burkholderia lata (strain ATCC 17760 / DSM 23089 / LMG 22485 / NCIMB 9086 / R18194 / 383): nadK (Q39JD3)
- Burkholderia mallei (strain ATCC 23344): nadK (Q62HC9)
- Burkholderia mallei (strain SAVP1): nadK (A1V0T9)
- Burkholderia multivorans (strain ATCC 17616 / 249): nadK (A9AGC5)
- Burkholderia orbicola (strain AU 1054): nadK (Q1BYY1)
- Burkholderia orbicola (strain MC0-3): nadK (B1JW12)
- Burkholderia pseudomallei (strain 1710b): nadK (Q3JP04)
- Burkholderia pseudomallei (strain K96243): nadK (Q63R41)
- Burkholderia thailandensis (strain ATCC 700388 / DSM 13276 / CCUG 48851 / CIP 106301 / E264): nadK (Q2SZ01)
- Burkholderia vietnamiensis (strain G4 / LMG 22486) (Burkholderia cepacia (strain R1808)): nadK (A4JBR4)
- Caldanaerobacter subterraneus subsp. tengcongensis (strain DSM 15242 / JCM 11007 / NBRC 100824 / MB4) (Thermoanaerobacter tengcongensis): nadK (Q8RAC3)
- Caldicellulosiruptor bescii (strain ATCC BAA-1888 / DSM 6725 / KCTC 15123 / Z-1320) (Anaerocellum thermophilum): nadK (B9MRX9)
- Caldicellulosiruptor saccharolyticus (strain ATCC 43494 / DSM 8903 / Tp8T 6331): nadK (A4XKP6)
- Campylobacter curvus (strain 525.92): nadK (A7GXF7)
- Campylobacter jejuni (strain RM1221): nadK (Q5HVD0)
- Campylobacter jejuni subsp. doylei (strain ATCC BAA-1458 / RM4099 / 269.97): nadK (A7H4H1)
- Campylobacter jejuni subsp. jejuni serotype O:2 (strain ATCC 700819 / NCTC 11168): nadK (Q9PHM6)
- Campylobacter jejuni subsp. jejuni serotype O:23/36 (strain 81-176): nadK (A1VZ01)
- Campylobacter jejuni subsp. jejuni serotype O:6 (strain 81116 / NCTC 11828): nadK (A8FL62)
- Campylobacter lari (strain RM2100 / D67 / ATCC BAA-1060): nadK (B9KFZ4)
- Carboxydothermus hydrogenoformans (strain ATCC BAA-161 / DSM 6008 / Z-2901): nadK (Q3AAN2)
- Caulobacter vibrioides (strain ATCC 19089 / CIP 103742 / CB 15) (Caulobacter crescentus): nadK (P58056)
- Cellvibrio japonicus (strain Ueda107) (Pseudomonas fluorescens subsp. cellulosa): nadK (B3PJ64)
- Cereibacter sphaeroides (strain ATCC 17023 / DSM 158 / JCM 6121 / CCUG 31486 / LMG 2827 / NBRC 12203 / NCIMB 8253 / ATH 2.4.1.) (Rhodobacter sphaeroides): nadK (Q3IZN1)
- Cereibacter sphaeroides (strain ATCC 17025 / ATH 2.4.3) (Rhodobacter sphaeroides): nadK (A4WPE5)
- Cereibacter sphaeroides (strain ATCC 17029 / ATH 2.4.9) (Rhodobacter sphaeroides): nadK (A3PML8)
- Chlorobaculum parvum (strain DSM 263 / NCIMB 8327) (Chlorobium vibrioforme subsp. thiosulfatophilum): nadK (B3QLE4)
- Chlorobaculum tepidum (strain ATCC 49652 / DSM 12025 / NBRC 103806 / TLS) (Chlorobium tepidum): nadK (Q8KG83)
- Chlorobium chlorochromatii (strain CaD3): nadK (Q3ANS5)
- Chlorobium limicola (strain DSM 245 / NBRC 103803 / 6330): nadK (B3EI21)
- Chlorobium luteolum (strain DSM 273 / BCRC 81028 / 2530) (Pelodictyon luteolum): nadK (Q3B189)
- Chlorobium phaeobacteroides (strain BS1): nadK (B3EPT7)
- Chlorobium phaeobacteroides (strain DSM 266 / SMG 266 / 2430): nadK (A1BJI4)
- Chlorobium phaeovibrioides (strain DSM 265 / 1930) (Prosthecochloris vibrioformis (strain DSM 265)): nadK (A4SGU4)
- Chloroflexus aggregans (strain MD-66 / DSM 9485): nadK (B8G9X9)
- Chloroflexus aurantiacus (strain ATCC 29364 / DSM 637 / Y-400-fl): nadK (B9LAP2)
- Chloroflexus aurantiacus (strain ATCC 29366 / DSM 635 / J-10-fl): nadK (A9WIJ8)
- Chloroherpeton thalassium (strain ATCC 35110 / GB-78): nadK (B3QYG7)
- Christiangramia forsetii (strain DSM 17595 / CGMCC 1.15422 / KT0803) (Gramella forsetii): nadK (A0LXV8)
- Chromobacterium violaceum (strain ATCC 12472 / DSM 30191 / JCM 1249 / CCUG 213 / NBRC 12614 / NCIMB 9131 / NCTC 9757 / MK): nadK (Q7NVM0)
- Chromohalobacter israelensis (strain ATCC BAA-138 / DSM 3043 / CIP 106854 / NCIMB 13768 / 1H11) (Chromohalobacter salexigens): nadK (Q1QXZ6)
- Citrifermentans bemidjiense (strain ATCC BAA-1014 / DSM 16622 / JCM 12645 / Bem) (Geobacter bemidjiensis): nadK (B5EFY8)
- Clostridium acetobutylicum (strain ATCC 824 / DSM 792 / JCM 1419 / IAM 19013 / LMG 5710 / NBRC 13948 / NRRL B-527 / VKM B-1787 / 2291 / W): nadK (Q97HD7)
- Clostridium beijerinckii (strain ATCC 51743 / NCIMB 8052) (Clostridium acetobutylicum): nadK (A6LU50)
- Clostridium botulinum (strain 657 / Type Ba4): nadK (C3KXC0)
- Clostridium botulinum (strain ATCC 19397 / Type A): nadK (A7FUT5)
- Clostridium botulinum (strain Alaska E43 / Type E3): nadK (B2V4R1)
- Clostridium botulinum (strain Eklund 17B / Type B): nadK (B2TRM3)
- Clostridium botulinum (strain Kyoto / Type A2): nadK (C1FPA6)
- Clostridium botulinum (strain Langeland / NCTC 10281 / Type F): nadK (A7GEJ1)
- Clostridium botulinum (strain Loch Maree / Type A3): nadK (B1KT47)
- Clostridium botulinum (strain Okra / Type B1): nadK (B1IMN2)
- Clostridium kluyveri (strain ATCC 8527 / DSM 555 / NBRC 12016 / NCIMB 10680 / K1): nadK (A5N7J4)
- Clostridium kluyveri (strain NBRC 12016): nadK (B9E106)
- Clostridium perfringens (strain 13 / Type A): nadK (Q8XJE3)
- Clostridium perfringens (strain ATCC 13124 / DSM 756 / JCM 1290 / NCIMB 6125 / NCTC 8237 / Type A): nadK (Q0TPE0)
- Clostridium perfringens (strain SM101 / Type A): nadK (Q0SS07)
- Clostridium tetani (strain Massachusetts / E88): nadK (Q894H2)
- Colwellia psychrerythraea (strain 34H / ATCC BAA-681) (Vibrio psychroerythus): nadK (Q47XI3)
- Corynebacterium diphtheriae (strain ATCC 700971 / NCTC 13129 / Biotype gravis): nadK (Q6NHF7)
- Corynebacterium efficiens (strain DSM 44549 / YS-314 / AJ 12310 / JCM 11189 / NBRC 100395): nadK (Q8FTL6)
- Corynebacterium glutamicum (strain ATCC 13032 / DSM 20300 / JCM 1318 / BCRC 11384 / CCUG 27702 / LMG 3730 / NBRC 12168 / NCIMB 10025 / NRRL B-2784 / 534): nadK (Q8NQM1)
- Corynebacterium jeikeium (strain K411): nadK (Q4JVX8)
- Coxiella burnetii (strain CbuG_Q212) (Coxiella burnetii (strain Q212)): nadK (B6IZI4)
- Coxiella burnetii (strain CbuK_Q154) (Coxiella burnetii (strain Q154)): nadK (B6J7V3)
- Coxiella burnetii (strain Dugway 5J108-111): nadK (A9KG94)
- Coxiella burnetii (strain RSA 331 / Henzerling II): nadK (A9N8H8)
- Coxiella burnetii (strain RSA 493 / Nine Mile phase I): nadK (Q83C38)
- Cronobacter sakazakii (strain ATCC BAA-894) (Enterobacter sakazakii): nadK (A7MHX2)
- Cupriavidus pinatubonensis (strain JMP 134 / LMG 1197) (Cupriavidus necator (strain JMP 134)): nadK (Q473L9)
- Cutibacterium acnes (strain DSM 16379 / KPA171202) (Propionibacterium acnes): nadK (Q6A7W9)
- Cytophaga hutchinsonii (strain ATCC 33406 / DSM 1761 / CIP 103989 / NBRC 15051 / NCIMB 9469 / D465): nadK (Q11PL9)
- Dechloromonas aromatica (strain RCB): nadK (Q47HJ4)
- Dehalococcoides mccartyi (strain ATCC BAA-2100 / JCM 16839 / KCTC 5957 / BAV1): nadK (A5FS02)
- Dehalococcoides mccartyi (strain ATCC BAA-2266 / KCTC 15142 / 195) (Dehalococcoides ethenogenes (strain 195)): nadK (Q3Z997)
- Dehalococcoides mccartyi (strain CBDB1): nadK (Q3ZZJ0)
- Delftia acidovorans (strain DSM 14801 / SPH-1): nadK (A9BP04)
- Desulfatibacillum aliphaticivorans: nadK (B8FN99)
- Desulforamulus reducens (strain ATCC BAA-1160 / DSM 100696 / MI-1) (Desulfotomaculum reducens): nadK (A4J3G3)
- Desulfosudis oleivorans (strain DSM 6200 / JCM 39069 / Hxd3) (Desulfococcus oleovorans): nadK (A8ZWQ4)
- Desulfotalea psychrophila (strain LSv54 / DSM 12343): nadK (Q6AL12)
- Ectopseudomonas mendocina (strain ymp) (Pseudomonas mendocina): nadK (A4XWI3)
- Edwardsiella ictaluri (strain 93-146): nadK (C5BAK8)
- Enterobacter sp. (strain 638): nadK (A4WDH9)
- Enterococcus faecalis (strain ATCC 700802 / V583): nadK (Q830V0)
- Erwinia tasmaniensis (strain DSM 17950 / CFBP 7177 / CIP 109463 / NCPPB 4357 / Et1/99): nadK (B2VEC5)
- Escherichia coli (strain 55989 / EAEC): nadK (B7LDK3)
- Escherichia coli (strain ATCC 8739 / DSM 1576 / NBRC 3972 / NCIMB 8545 / WDCM 00012 / Crooks): nadK (B1IVL9)
- Escherichia coli (strain K12 / DH10B): nadK (B1XBT5)
- Escherichia coli (strain K12 / MC4100 / BW2952): nadK (C4ZYN2)
- Escherichia coli (strain K12): nadK (P0A7B3)
- Escherichia coli (strain SE11): nadK (B6I636)
- Escherichia coli (strain SMS-3-5 / SECEC): nadK (B1LPC2)
- Escherichia coli (strain UTI89 / UPEC): nadK (Q1R8A9)
- Escherichia coli O127:H6 (strain E2348/69 / EPEC): nadK (B7UH63)
- Escherichia coli O139:H28 (strain E24377A / ETEC): nadK (A7ZQ55)
- Escherichia coli O157:H7: nadK (P58057)
- Escherichia coli O157:H7 (strain EC4115 / EHEC): nadK (B5Z232)
- Escherichia coli O17:K52:H18 (strain UMN026 / ExPEC): nadK (B7N6K0)
- Escherichia coli O1:K1 / APEC: nadK (A1AEE5)
- Escherichia coli O45:K1 (strain S88 / ExPEC): nadK (B7MIV2)
- Escherichia coli O6:H1 (strain CFT073 / ATCC 700928 / UPEC): nadK (Q8FEY7)
- Escherichia coli O6:K15:H31 (strain 536 / UPEC): nadK (Q0TEM5)
- Escherichia coli O7:K1 (strain IAI39 / ExPEC): nadK (B7NSB3)
- Escherichia coli O8 (strain IAI1): nadK (B7M984)
- Escherichia coli O81 (strain ED1a): nadK (B7MYQ3)
- Escherichia coli O9:H4 (strain HS): nadK (A8A3C1)
- Finegoldia magna (strain ATCC 29328 / DSM 20472 / WAL 2508) (Peptostreptococcus magnus): nadK (B0S255)
- Flavobacterium johnsoniae (strain ATCC 17061 / DSM 2064 / JCM 8514 / BCRC 14874 / CCUG 350202 / NBRC 14942 / NCIMB 11054 / UW101) (Cytophaga johnsonae): nadK (A5FJ93)
- Flavobacterium psychrophilum (strain ATCC 49511 / DSM 21280 / CIP 103535 / JIP02/86): nadK (A6H1D1)
- Francisella tularensis subsp. holarctica (strain FTNF002-00 / FTA): nadK (A7NAY2)
- Francisella tularensis subsp. holarctica (strain LVS): nadK (Q2A4H0)
- Francisella tularensis subsp. holarctica (strain OSU18): nadK (Q0BMU7)
- Francisella tularensis subsp. mediasiatica (strain FSC147): nadK (B2SDS9)
- Francisella tularensis subsp. novicida (strain ATCC 15482 / CCUG 33449 / U112): nadK (A0Q7Q7)
- Francisella tularensis subsp. tularensis (strain FSC 198): nadK (Q14GH2)
- Francisella tularensis subsp. tularensis (strain SCHU S4 / Schu 4): nadK (Q5NF19)
- Francisella tularensis subsp. tularensis (strain WY96-3418): nadK (A4IWQ8)
- Fusobacterium nucleatum subsp. nucleatum (strain ATCC 25586 / DSM 15643 / BCRC 10681 / CIP 101130 / JCM 8532 / KCTC 2640 / LMG 13131 / VPI 4355): nadK (Q8RGM4)
- Gemmatimonas aurantiaca (strain DSM 14586 / JCM 11422 / NBRC 100505 / T-27): nadK (C1A482)
- Geobacillus kaustophilus (strain HTA426): nadK1 (Q5L1R5), nadK2 (Q5KW59)
- Geobacillus stearothermophilus (Bacillus stearothermophilus): nadK (P58055)
- Geobacter metallireducens (strain ATCC 53774 / DSM 7210 / GS-15): nadK (Q39X41)
- Geobacter sp. (strain M21): nadK (C6E6I5)
- Geobacter sulfurreducens (strain ATCC 51573 / DSM 12127 / PCA): nadK (Q74BH6)
- Geotalea daltonii (strain DSM 22248 / JCM 15807 / FRC-32) (Geobacter daltonii): nadK (B9M5P5)
- Gloeobacter violaceus (strain ATCC 29082 / PCC 7421): nadK1 (Q7NND8), nadK2 (Q7NFK0)
- Haemophilus ducreyi (strain 35000HP / ATCC 700724): nadK (Q7VKR8)
- Haemophilus influenzae (strain 86-028NP): nadK (Q4QPH3)
- Haemophilus influenzae (strain ATCC 51907 / DSM 11121 / KW20 / Rd): nadK (P44497)
- Hahella chejuensis (strain KCTC 2396): nadK (Q2SDI1)
- Halalkalibacterium halodurans (strain ATCC BAA-125 / DSM 18197 / FERM 7344 / JCM 9153 / C-125) (Bacillus halodurans): nadK1 (Q9K904), nadK2 (Q9K808)
- Haloarcula marismortui (strain ATCC 43049 / DSM 3752 / JCM 8966 / VKM B-1809) (Halobacterium marismortui): nadK (Q5UXD1)
- Halobacterium salinarum (strain ATCC 29341 / DSM 671 / R1): nadK (B0R6L8)
- Halobacterium salinarum (strain ATCC 700922 / JCM 11081 / NRC-1) (Halobacterium halobium): nadK (Q9HNX7)
- Halorhodospira halophila (strain DSM 244 / SL1) (Ectothiorhodospira halophila (strain DSM 244 / SL1)): nadK (A1WX34)
- Halorubrum lacusprofundi (strain ATCC 49239 / DSM 5036 / JCM 8891 / ACAM 34): nadK (B9LPF8)
- Hamiltonella defensa subsp. Acyrthosiphon pisum (strain 5AT): nadK (C4K708)
- Helicobacter acinonychis (strain Sheeba): nadK (Q17V60)
- Helicobacter hepaticus (strain ATCC 51449 / 3B1): nadK (Q7VGM5)
- Helicobacter pylori (strain ATCC 700392 / 26695) (Campylobacter pylori): nadK (O25944)
- Helicobacter pylori (strain DSM 105292 / G27): nadK (B5Z9F8)
- Helicobacter pylori (strain HPAG1): nadK (Q1CR79)
- Helicobacter pylori (strain J99 / ATCC 700824) (Campylobacter pylori J99): nadK (Q9ZJ81)
- Helicobacter pylori (strain P12): nadK (B6JP37)
- Helicobacter pylori (strain Shi470): nadK (B2UVU0)
- Heliobacterium modesticaldum (strain ATCC 51547 / Ice1): nadK (B0TEJ8)
- Homo sapiens (Human): NADK2 (Q4G0N4), NADK (O95544)
- Hydrogenovibrio crunogenus (strain DSM 25203 / XCL-2) (Thiomicrospira crunogena): nadK (Q31HB0)
- Hyphomonas neptunium (strain ATCC 15444): nadK (Q0C0I1)
- Idiomarina loihiensis (strain ATCC BAA-735 / DSM 15497 / L2-TR): nadK (Q5QXM6)
- Klebsiella pneumoniae subsp. pneumoniae (strain ATCC 700721 / MGH 78578): nadK (A6TCM2)
- Klebsiella variicola (strain 342) (Klebsiella pneumoniae): nadK (B5XVJ8)
- Koribacter versatilis (strain Ellin345): nadK (Q1ISV1)
- Lachnoclostridium phytofermentans (strain ATCC 700394 / DSM 18823 / ISDg) (Clostridium phytofermentans): nadK (A9KMB6)
- Lachnospira eligens (strain ATCC 27750 / DSM 3376 / VPI C15-48 / C15-B4) (Eubacterium eligens): nadK (C4Z0G9)
- Lacticaseibacillus paracasei (strain ATCC 334 / BCRC 17002 / CCUG 31169 / CIP 107868 / KCTC 3260 / NRRL B-441) (Lactobacillus paracasei): nadK (Q03AS0)
- Lactiplantibacillus plantarum (strain ATCC BAA-793 / NCIMB 8826 / WCFS1) (Lactobacillus plantarum): nadK (Q88V61)
- Lactobacillus acidophilus (strain ATCC 700396 / NCK56 / N2 / NCFM): nadK (Q5FL98)
- Lactobacillus delbrueckii subsp. bulgaricus (strain ATCC 11842 / DSM 20081 / BCRC 10696 / JCM 1002 / NBRC 13953 / NCIMB 11778 / NCTC 12712 / WDCM 00102 / Lb 14): nadK (Q1GB65)
- Lactobacillus delbrueckii subsp. bulgaricus (strain ATCC BAA-365 / Lb-18): nadK (Q04BL3)
- Lactobacillus gasseri (strain ATCC 33323 / DSM 20243 / BCRC 14619 / CIP 102991 / JCM 1131 / KCTC 3163 / NCIMB 11718 / NCTC 13722 / AM63): nadK (Q042A7)
- Lactobacillus helveticus (strain DPC 4571): nadK (A8YUA3)
- Lactobacillus johnsonii (strain CNCM I-12250 / La1 / NCC 533): nadK (Q74KC7)
- Lactococcus lactis subsp. cremoris (strain MG1363): nadK (A2RI94)
- Lactococcus lactis subsp. cremoris (strain SK11): nadK (Q031V6)
- Lactococcus lactis subsp. lactis (strain IL1403) (Streptococcus lactis): nadK (Q9CIJ4)
- Laribacter hongkongensis (strain HLHK9): nadK (C1D6U5)
- Latilactobacillus sakei subsp. sakei (strain 23K) (Lactobacillus sakei subsp. sakei): nadK (Q38VN8)
- Lawsonia intracellularis (strain PHE/MN1-00): nadK (Q1MPL4)
- Legionella pneumophila (strain Corby): nadK (A5IHZ7)
- Legionella pneumophila (strain Lens): nadK (Q5WSY8)
- Legionella pneumophila (strain Paris): nadK (Q5X168)
- Legionella pneumophila subsp. pneumophila (strain Philadelphia 1 / ATCC 33152 / DSM 7513): nadK (Q5ZRQ7)
- Leifsonia xyli subsp. xyli (strain CTCB07): nadK (Q6AGG7)
- Leuconostoc citreum (strain KM20): nadK (B1MZP8)
- Leuconostoc mesenteroides subsp. mesenteroides (strain ATCC 8293 / DSM 20343 / BCRC 11652 / CCM 1803 / JCM 6124 / NCDO 523 / NBRC 100496 / NCIMB 8023 / NCTC 12954 / NRRL B-1118 / 37Y): nadK (Q03YD3)
- Levilactobacillus brevis (strain ATCC 367 / BCRC 12310 / CIP 105137 / JCM 1170 / LMG 11437 / NCIMB 947 / NCTC 947) (Lactobacillus brevis): nadK (Q03QF3)
- Ligilactobacillus salivarius (strain UCC118) (Lactobacillus salivarius): nadK (Q1WSL8)
- Limosilactobacillus reuteri (strain DSM 20016) (Lactobacillus reuteri): nadK (A5VJ17)
- Limosilactobacillus reuteri subsp. reuteri (strain JCM 1112) (Lactobacillus reuteri): nadK (B2G6J1)
- Listeria innocua serovar 6a (strain ATCC BAA-680 / CLIP 11262): nadK1 (Q92D53), nadK2 (P65771)
- Listeria monocytogenes serotype 4b (strain F2365): nadK1 (Q721J8), nadK2 (Q71Z81)
- Listeria monocytogenes serovar 1/2a (strain ATCC BAA-679 / EGD-e): nadK1 (Q8Y8D7), nadK2 (P65770)
- Lysinibacillus sphaericus (strain C3-41): nadK (B1HNY3)
- Magnetococcus marinus (strain ATCC BAA-1437 / JCM 17883 / MC-1): nadK (A0L8H9)
- Mannheimia succiniciproducens (strain KCTC 0769BP / MBEL55E): nadK (Q65UL1)
- Marinobacter nauticus (strain ATCC 700491 / DSM 11845 / VT8) (Marinobacter aquaeolei): nadK (A1U2D4)
- Marinomonas sp. (strain MWYL1): nadK (A6VXA6)
- Mesorhizobium japonicum (strain LMG 29417 / CECT 9101 / MAFF 303099) (Mesorhizobium loti (strain MAFF 303099)): nadK (Q98NA6)
- Methanocaldococcus jannaschii (strain ATCC 43067 / DSM 2661 / JAL-1 / JCM 10045 / NBRC 100440) (Methanococcus jannaschii): MJ0917 (Q58327)

This is EC 2.7.1.23, NAD(+) kinase.
Other names: DPN kinase
Class: Transferases (EC 2.-.-.-) > Transferring phosphorus-containing groups (EC 2.7.-.-) > Phosphotransferases with an alcohol group as acceptor (EC 2.7.1.-) (part 1 of 2)
